Pathway: Antibiotic biosynthesis
Organism: Streptomyces rubradiris (Streptomyces achromogenes subsp. rubradiris)

Class: Antibiotic biosynthesis

Member: Amino sugar nitrososynthase RubN8, gene rubN8, UniProt Q2PC69, EC 1.14.13.-
  Cofactors: FAD
  Function: Nitrososynthase involved in the biosynthesis of rubradirin, an ansamycin antibiotic (Probable). In vitro, catalyzes the double-oxidation of TDP-L-epi-vancosamine to TDP-L-epi-vancosonitrose (PubMed:18983146). In vivo, probably catalyzes the formation of D-rubranitrose, the nitro sugar moiety of rubradirin (Probable).
  Evidence for the pathway: curator inference (PMID:18080113)
